DUBs on periodontal inflammation and bone resorption
Ubiquitin‐Proteasome System in Periodontitis: Mechanisms and Clinical Implications. Yilin Ma, et al. Cell Prolif. 2025 Mar;58(3). PMC11882760, F3

Effects of DUBs on periodontal inflammation and bone resorption. UCH‐L1 induced bone resorption by downregulating the mitophagy‐dependent BMP2/Smad signalling pathway and activating the ERK1/2 pathway. USP5 induced inflammation by deubiquitinating STAT3. USP12 escalated inflammation and endoplasmic reticulum stress by modulating the PERK/eIF2α/ATF4 signalling pathway under CTS. A20 suppressed bone resorption by deubiquitinating TRAF6. A20 inhibited inflammation through ubiquitination of NEK7 and deubiquitination of NLRP3 and IL‐17. CYLD negatively regulated p65/NF‐κB signalling triggered by P.g‐LPS. USP17 promoted osteoblast differentiation by stabilising Osterix. USP34 promoted bone formation by increasing Smad1 levels and deubiquitinating RUNX2. OTUD1 inhibited inflammation by deubiquitinating SEC23B

Text mining of the figure suggests these Homo sapiens genes: OTUD1, NLRP3, USP5, CYLD, STAT3, SEC23B, CD9, CD47, BMP2, USP12, TRAF6, NEK7, IL18, TRAF4
